Transcription factor: PHOX2B (paired like homeobox 2B)
Species: Homo sapiens
Database: HTRIdb
Content: experimentally verified transcription factor binding to human genes, grouped by technique and paper

Chromatin Immunoprecipitation, PMID 16144830 (1):
PHOX2B
